Klc2 (MGI:MGI:107953)
GO-CAM causal activity model. Organism: Mus musculus.

Annotated activities:
- Klc2 acts causally upstream of or within axo-dendritic transport [mutant phenotype: PMID 16301330]
- Klc2 has protein binding; input Crocc [physical interaction: PMID 16018997]
Other statements:
- Klc2 (located in ciliary rootlet) [direct assay: PMID 16018997]
- Klc2 (located in cytoplasm) [direct assay: PMID 16018997]
- Klc2 (located in neuron projection) [direct assay: PMID 16301330]